Simvastatin (part 2 of 3)
Rattus norvegicus, Comparative Toxicogenomics Database, MeSH D019821

- Simvastatin inhibits the reaction [Lipopolysaccharides results in increased phosphorylation of GSK3B protein] (PMID 18047562)
- Simvastatin inhibits the reaction [Dietary Fats results in increased expression of HIF1A mRNA] (PMID 39536891)
- Simvastatin inhibits the reaction [Dietary Fats results in increased expression of HIF1A protein] (PMID 39536891)
- Simvastatin inhibits the reaction [[Dietary Fats co-treated with Cholecalciferol] results in increased expression of HMGB1 mRNA] (PMID 20519084)
- Mevalonic Acid inhibits the reaction [Simvastatin results in increased activity of HMGCR protein] (PMID 12056585)
- Mevalonic Acid inhibits the reaction [Simvastatin results in increased expression of HMGCR mRNA] (PMID 12056585)
- Resveratrol inhibits the reaction [Simvastatin results in increased expression of HMGCR mRNA] (PMID 21907337)
- Resveratrol inhibits the reaction [Simvastatin results in increased expression of HMGCR protein] (PMID 21907337)
- Resveratrol promotes the reaction [Simvastatin results in decreased activity of HMGCR protein] (PMID 21907337)
- Simvastatin results in increased expression of and results in decreased activity of HMGCR protein (PMID 21907337)
- Simvastatin results in increased expression of and results in increased activity of HMGCR protein (PMID 9512650)
- [Simvastatin co-treated with Lipopolysaccharides] results in increased expression of HMOX1 protein (PMID 18073186)
- [[Simvastatin co-treated with Lipopolysaccharides] results in increased expression of HMOX1 protein] which affects the localization of RELA protein (PMID 18073186)
- [[Simvastatin co-treated with Lipopolysaccharides] results in increased expression of HMOX1 protein] which results in increased abundance of Superoxides (PMID 18073186)
- [[Simvastatin co-treated with Lipopolysaccharides] results in increased expression of HMOX1 protein] which results in increased phosphorylation of NFKBIA protein (PMID 18073186)
- tin protoporphyrin IX inhibits the reaction [Simvastatin results in increased expression of HMOX1 protein] (PMID 21968084)
- [Simvastatin co-treated with di-n-pentyl phthalate] results in decreased expression of HSD3B mRNA (PMID 25055962)
- [Simvastatin co-treated with Resveratrol] results in decreased expression of HSD3B1 mRNA (PMID 24524197)
- 1-propyl-8-(4-sulfophenyl)xanthine inhibits the reaction [Simvastatin inhibits the reaction [lipopolysaccharide, E coli O55-B5 results in decreased expression of IL10 protein]] (PMID 33774062)
- [Lipopolysaccharides co-treated with Simvastatin] results in increased expression of and results in increased secretion of IL10 protein (PMID 25674200)
- Simvastatin inhibits the reaction [lipopolysaccharide, E coli O55-B5 results in decreased expression of IL10 protein] (PMID 33774062)
- Mevalonic Acid inhibits the reaction [Simvastatin inhibits the reaction [Aldosterone results in increased expression of IL18 mRNA]] (PMID 18660453)
- Simvastatin inhibits the reaction [Aldosterone results in increased expression of IL18 mRNA] (PMID 18660453)
- geranylgeranyl pyrophosphate inhibits the reaction [Simvastatin inhibits the reaction [IL1A results in decreased expression of NOS2 protein]] (PMID 15705589)
- geranylgeranyl pyrophosphate inhibits the reaction [Simvastatin inhibits the reaction [IL1A results in increased abundance of Nitric Oxide]] (PMID 15705589)
- Mevalonic Acid inhibits the reaction [Simvastatin inhibits the reaction [IL1A results in decreased expression of NOS2 protein]] (PMID 15705589)
- Mevalonic Acid inhibits the reaction [Simvastatin inhibits the reaction [IL1A results in increased abundance of Nitric Oxide]] (PMID 15705589)
- Mevalonic Acid inhibits the reaction [Simvastatin inhibits the reaction [IL1A results in increased localization of RELA protein]] (PMID 15705589)
- Simvastatin inhibits the reaction [IL1A results in decreased expression of NFKBIA protein modified form] (PMID 15705589)
- Simvastatin inhibits the reaction [IL1A results in decreased expression of NOS2 protein] (PMID 15705589)
- Simvastatin inhibits the reaction [IL1A results in increased abundance of Nitric Oxide] (PMID 15705589)
- Simvastatin inhibits the reaction [IL1A results in increased expression of NOS2 mRNA] (PMID 15705589)
- Simvastatin inhibits the reaction [IL1A results in increased localization of RELA protein] (PMID 15705589)
- Y 27632 inhibits the reaction [Simvastatin inhibits the reaction [IL1A results in decreased expression of NOS2 protein]] (PMID 15705589)
- Y 27632 inhibits the reaction [Simvastatin inhibits the reaction [IL1A results in increased abundance of Nitric Oxide]] (PMID 15705589)
- 1-propyl-8-(4-sulfophenyl)xanthine inhibits the reaction [Simvastatin inhibits the reaction [lipopolysaccharide, E coli O55-B5 results in increased expression of IL1B protein]] (PMID 33774062)
- Nitroarginine inhibits the reaction [Simvastatin inhibits the reaction [Cyclophosphamide results in increased expression of IL1B protein]] (PMID 35762198)
- Simvastatin affects the reaction [Doxorubicin results in increased expression of IL1B mRNA] (PMID 18791746)
- Simvastatin affects the reaction [Doxorubicin results in increased expression of IL1B protein] (PMID 18791746)
- Simvastatin inhibits the reaction [Acetic Acid results in increased expression of IL1B protein] (PMID 30408459)
- Simvastatin inhibits the reaction [Cyclophosphamide results in increased expression of IL1B protein] (PMID 20126887, 35762198)
- Simvastatin inhibits the reaction [lipopolysaccharide, E coli O55-B5 results in increased expression of IL1B protein] (PMID 33774062)
- Simvastatin inhibits the reaction [Lipopolysaccharides results in increased expression of IL1B mRNA] (PMID 18047562)
- Simvastatin inhibits the reaction [Oxygen deficiency results in increased expression of IL1B mRNA] (PMID 12829860)
- Simvastatin inhibits the reaction [Cyclophosphamide results in increased expression of IL6 protein] (PMID 20126887)
- [Simvastatin co-treated with di-n-pentyl phthalate] results in decreased expression of INHA mRNA (PMID 25055962)
- [Simvastatin co-treated with di-n-pentyl phthalate] results in decreased expression of INSL3 mRNA (PMID 25055962)
- Berberine promotes the reaction [Simvastatin results in decreased activity of KCNH2 protein] (PMID 30086269)
- Simvastatin inhibits the reaction [Streptozocin results in increased expression of KDR mRNA] (PMID 20821229)
- Simvastatin inhibits the reaction [Streptozocin results in increased phosphorylation of and results in increased expression of KDR protein] (PMID 20821229)
- Berberine promotes the reaction [Simvastatin results in increased expression of LDLR mRNA] (PMID 18640378)
- Simvastatin promotes the reaction [Berberine results in increased expression of LDLR mRNA] (PMID 18640378)
- Simvastatin inhibits the reaction [Poloxamer results in increased secretion of LEP protein] (PMID 29071762)
- Mevalonic Acid inhibits the reaction [Simvastatin inhibits the reaction [Acrolein results in increased phosphorylation of MAPK1 protein]] (PMID 20359552)
- Simvastatin inhibits the reaction [Acrolein results in increased phosphorylation of MAPK1 protein] (PMID 20359552)
- Simvastatin inhibits the reaction [Lipopolysaccharides results in increased phosphorylation of MAPK1 protein] (PMID 18047562)
- Simvastatin inhibits the reaction [Smoke analog results in increased phosphorylation of MAPK1 protein] (PMID 19299917)
- Simvastatin results in decreased phosphorylation of and results in decreased activity of MAPK1 protein (PMID 21080865)
- Mevalonic Acid inhibits the reaction [Simvastatin inhibits the reaction [Acrolein results in increased phosphorylation of MAPK3 protein]] (PMID 20359552)
- Simvastatin inhibits the reaction [Acrolein results in increased phosphorylation of MAPK3 protein] (PMID 20359552)
- Simvastatin inhibits the reaction [Lipopolysaccharides results in increased phosphorylation of MAPK3 protein] (PMID 18047562)
- Simvastatin inhibits the reaction [Smoke analog results in increased phosphorylation of MAPK3 protein] (PMID 19299917)
- Simvastatin results in decreased phosphorylation of and results in decreased activity of MAPK3 protein (PMID 21080865)
- Simvastatin inhibits the reaction [Lipopolysaccharides results in increased phosphorylation of MAPK8 protein] (PMID 18047562)
- Simvastatin inhibits the reaction [Poloxamer results in increased secretion of MB protein] (PMID 29071762)
- Simvastatin inhibits the reaction [Monocrotaline results in increased expression of MMP2 mRNA] (PMID 22022327)
- Simvastatin results in decreased expression of and results in decreased activity of MMP2 protein (PMID 18309148)
- farnesyl pyrophosphate inhibits the reaction [Simvastatin inhibits the reaction [Smoke analog results in increased expression of MMP9 mRNA]] (PMID 19299917)
- farnesyl pyrophosphate inhibits the reaction [Simvastatin inhibits the reaction [Smoke analog results in increased secretion of MMP9 protein]] (PMID 19299917)
- geranylgeranyl pyrophosphate inhibits the reaction [Simvastatin inhibits the reaction [Smoke analog results in increased expression of MMP9]] (PMID 19299917)
- geranylgeranyl pyrophosphate inhibits the reaction [Simvastatin inhibits the reaction [Smoke analog results in increased expression of MMP9 mRNA]] (PMID 19299917)
- geranylgeranyl pyrophosphate inhibits the reaction [Simvastatin inhibits the reaction [Smoke analog results in increased secretion of MMP9 protein]] (PMID 19299917)
- Simvastatin inhibits the reaction [Cholesterol, Dietary results in increased expression of MMP9 mRNA] (PMID 19505368)
- Simvastatin inhibits the reaction [Cholesterol, Dietary results in increased expression of MMP9 protein] (PMID 19505368)
- Simvastatin inhibits the reaction [Smoke analog results in increased activity of MMP9 protein] (PMID 16002570)
- Simvastatin inhibits the reaction [Smoke analog results in increased expression of MMP9 mRNA] (PMID 19299917)
- Simvastatin inhibits the reaction [Smoke analog results in increased secretion of MMP9 protein] (PMID 19299917)
- Simvastatin inhibits the reaction [Streptozocin results in increased expression of MMP9 mRNA] (PMID 19820293)
- Simvastatin results in decreased expression of and results in decreased activity of MMP9 protein (PMID 18309148)
- 1-propyl-8-(4-sulfophenyl)xanthine inhibits the reaction [Simvastatin inhibits the reaction [lipopolysaccharide, E coli O55-B5 results in increased activity of MPO protein]] (PMID 33774062)
- Simvastatin inhibits the reaction [lipopolysaccharide, E coli O55-B5 results in increased activity of MPO protein] (PMID 33774062)
- Simvastatin inhibits the reaction [Glucose results in increased activity of MRAS protein] (PMID 18569938)
- Simvastatin inhibits the reaction [Smoke analog results in increased activity of MRAS protein] (PMID 19299917)
- Simvastatin inhibits the reaction [Dietary Fats results in increased expression of MTOR mRNA] (PMID 39536891)
- Simvastatin inhibits the reaction [Dietary Fats results in increased phosphorylation of MTOR protein] (PMID 39536891)
- Simvastatin inhibits the reaction [Acrolein results in increased expression of MUC5AC mRNA] (PMID 20359552)
- Simvastatin inhibits the reaction [Acrolein results in increased expression of MUC5AC protein] (PMID 20359552)
- Simvastatin inhibits the reaction [Lipopolysaccharides results in increased expression of MUC5AC mRNA] (PMID 19024099)
- Simvastatin inhibits the reaction [Lipopolysaccharides results in increased secretion of MUC5AC protein] (PMID 19024099)
- Mevalonic Acid affects the reaction [Simvastatin results in increased localization of NFE2L2 protein] (PMID 18787804)
- Simvastatin inhibits the reaction [Smoke analog results in increased phosphorylation of NFKBIA protein] (PMID 19299917)
- Nitroarginine inhibits the reaction [Simvastatin inhibits the reaction [Cyclophosphamide results in increased expression of NLRP3 protein]] (PMID 35762198)
- Simvastatin inhibits the reaction [Acetic Acid results in increased expression of NLRP3 mRNA] (PMID 30408459)
- Simvastatin inhibits the reaction [Cyclophosphamide results in increased expression of NLRP3 protein] (PMID 35762198)
- Mevalonic Acid inhibits the reaction [Simvastatin inhibits the reaction [TNF results in decreased expression of NOS2 protein]] (PMID 15705589)
- Simvastatin inhibits the reaction [Cholesterol, Dietary results in increased expression of NOS2 mRNA] (PMID 19505368)
- Simvastatin inhibits the reaction [Cholesterol, Dietary results in increased expression of NOS2 protein] (PMID 19505368)
- Simvastatin inhibits the reaction [Lipopolysaccharides results in increased expression of NOS2 protein] (PMID 18047562)
- Simvastatin inhibits the reaction [Monocrotaline results in increased expression of NOS2 mRNA] (PMID 22022327)
- Simvastatin inhibits the reaction [TNF results in decreased expression of NOS2 protein] (PMID 15705589)
- Simvastatin inhibits the reaction [TNF results in increased expression of NOS2 mRNA] (PMID 15705589)
- Nitroarginine inhibits the reaction [Simvastatin inhibits the reaction [Cyclophosphamide results in decreased expression of NOS3 protein]] (PMID 35762198)
- Simvastatin inhibits the reaction [Cyclophosphamide results in decreased expression of NOS3 protein] (PMID 35762198)
- Simvastatin inhibits the reaction [Monocrotaline results in increased expression of NOS3 mRNA] (PMID 22022327)
- Simvastatin inhibits the reaction [Smoke analog affects the expression of NOS3 mRNA] (PMID 16002570)
- Simvastatin results in increased expression of and results in increased phosphorylation of and results in increased activity of NOS3 protein (PMID 17335931)
- [Simvastatin co-treated with di-n-pentyl phthalate] results in decreased expression of NR0B1 mRNA (PMID 25055962)
- Simvastatin affects the reaction [Dietary Fats affects the expression of NR1H4 mRNA] (PMID 33383043)
- Simvastatin affects the reaction [Dietary Fats affects the expression of NR1H4 protein] (PMID 33383043)
- Simvastatin inhibits the reaction [Glucose results in increased activity of PARP1 protein] (PMID 18004065)
- Simvastatin inhibits the reaction [Cholesterol, Dietary results in increased expression of PLA2G2A protein] (PMID 19237014)
- geranylgeraniol inhibits the reaction [Simvastatin inhibits the reaction [Phenylephrine results in increased phosphorylation of PPP1R12A protein]] (PMID 24449418)
- Simvastatin inhibits the reaction [Phenylephrine promotes the reaction [RHOA protein results in increased phosphorylation of PPP1R12A protein]] (PMID 24449418)
- Simvastatin inhibits the reaction [Phenylephrine results in increased phosphorylation of PPP1R12A protein] (PMID 24449418)
- geranylgeraniol inhibits the reaction [Simvastatin inhibits the reaction [Phenylephrine results in increased phosphorylation of PPP1R14A protein]] (PMID 24449418)
- Simvastatin inhibits the reaction [Phenylephrine promotes the reaction [RHOA protein results in increased phosphorylation of PPP1R14A protein]] (PMID 24449418)
- Simvastatin inhibits the reaction [Phenylephrine results in increased phosphorylation of PPP1R14A protein] (PMID 24449418)
- Simvastatin inhibits the reaction [Acetic Acid results in increased expression of PTGS2 protein] (PMID 30408459)
- Mevalonic Acid inhibits the reaction [Simvastatin results in increased expression of RAC1 protein] (PMID 16698853)
- Simvastatin inhibits the reaction [Streptozocin results in increased expression of RAF1 protein] (PMID 18569938)
- Simvastatin inhibits the reaction [Dietary Fats results in increased expression of RELA mRNA] (PMID 39536891)
- Simvastatin inhibits the reaction [Dietary Fats results in increased expression of RELA protein] (PMID 39536891)
- Simvastatin inhibits the reaction [Doxorubicin results in increased expression of RELA protein] (PMID 18791746)
- Simvastatin inhibits the reaction [Smoke analog results in increased phosphorylation of RELA protein] (PMID 19299917)
- geranylgeraniol inhibits the reaction [Simvastatin inhibits the reaction [Phenylephrine results in increased activity of RHOA protein]] (PMID 24449418)
- Mevalonic Acid inhibits the reaction [Simvastatin results in decreased expression of RHOA protein] (PMID 16698853)
- Simvastatin inhibits the reaction [Lipopolysaccharides results in increased expression of RHOA] (PMID 19024099)
- Simvastatin inhibits the reaction [Phenylephrine results in increased activity of RHOA protein] (PMID 24449418)
- Simvastatin results in decreased geranoylation of and results in decreased prenylation of RHOA protein (PMID 15200425)
- [Simvastatin co-treated with di-n-pentyl phthalate] results in decreased expression of SCARB1 mRNA (PMID 25055962)
- Simvastatin inhibits the reaction [Dietary Fats results in decreased expression of SCARB1 mRNA] (PMID 33383043)
- Simvastatin inhibits the reaction [Dietary Fats results in decreased expression of SCARB1 protein] (PMID 33383043)
- Simvastatin inhibits the reaction [staphylococcal alpha-toxin results in increased expression of SELP protein] (PMID 12379581)
- [Simvastatin co-treated with di-n-pentyl phthalate] results in decreased expression of SNX17 mRNA (PMID 25055962)
- Simvastatin inhibits the reaction [[Dietary Fats co-treated with Cholesterol, Dietary] results in decreased expression of SOD3 mRNA] (PMID 28734741)
- Mevalonic Acid inhibits the reaction [Simvastatin results in increased expression of SREBF2 mRNA] (PMID 12056585)
- Simvastatin results in increased activity of and results in increased localization of SREBF2 protein (PMID 12056585)
- [Simvastatin co-treated with di-n-pentyl phthalate] results in decreased expression of STAR mRNA (PMID 25055962)
- Simvastatin inhibits the reaction [Streptozocin results in increased phosphorylation of STAT3 protein] (PMID 20821229)
- Simvastatin inhibits the reaction [Streptozocin results in increased expression of TEK mRNA] (PMID 20821229)
- Simvastatin results in increased expression of and results in increased activity of TEK protein (PMID 18544044)
- Losartan inhibits the reaction [Simvastatin results in decreased expression of TIMP1 mRNA] (PMID 20137537)
- Simvastatin inhibits the reaction [Losartan results in decreased expression of TIMP1 mRNA] (PMID 20137537)
- Simvastatin inhibits the reaction [Monocrotaline results in increased expression of TIMP1 mRNA] (PMID 22022327)
- Losartan inhibits the reaction [Simvastatin results in decreased expression of TIMP2 mRNA] (PMID 20137537)
- Simvastatin inhibits the reaction [Losartan results in decreased expression of TIMP2 mRNA] (PMID 20137537)
- 1-propyl-8-(4-sulfophenyl)xanthine inhibits the reaction [Simvastatin inhibits the reaction [lipopolysaccharide, E coli O55-B5 results in increased expression of TNF protein]] (PMID 33774062)
- [Lipopolysaccharides co-treated with Simvastatin] results in increased expression of and results in increased secretion of TNF protein (PMID 25674200)
- Mevalonic Acid inhibits the reaction [Simvastatin inhibits the reaction [Acrolein results in increased secretion of TNF protein]] (PMID 20359552)
- Nitroarginine inhibits the reaction [Simvastatin inhibits the reaction [Cyclophosphamide results in increased expression of TNF protein]] (PMID 35762198)
- Simvastatin inhibits the reaction [Acetic Acid results in increased expression of TNF protein] (PMID 30408459)
- Simvastatin inhibits the reaction [Acrolein results in increased secretion of TNF protein] (PMID 20359552)
- Simvastatin inhibits the reaction [Cyclophosphamide results in increased expression of TNF protein] (PMID 20126887, 35762198)
- Simvastatin inhibits the reaction [lipopolysaccharide, E coli O55-B5 results in increased expression of TNF protein] (PMID 33774062)
- Simvastatin inhibits the reaction [Lipopolysaccharides results in increased expression of TNF mRNA] (PMID 18047562)
- Simvastatin inhibits the reaction [Lipopolysaccharides results in increased secretion of TNF protein] (PMID 19024099)
- Simvastatin inhibits the reaction [Oxygen deficiency results in increased expression of TNF mRNA] (PMID 12829860)
- Nitroarginine inhibits the reaction [Simvastatin inhibits the reaction [Cyclophosphamide results in increased expression of TNNI3 protein]] (PMID 35762198)
- Simvastatin inhibits the reaction [Cyclophosphamide results in increased expression of TNNI3 protein] (PMID 35762198)
- Simvastatin inhibits the reaction [Dietary Fats results in increased expression of VEGFA mRNA] (PMID 39536891)
- Simvastatin inhibits the reaction [Dietary Fats results in increased expression of VEGFA protein] (PMID 39536891)
- Simvastatin inhibits the reaction [Glucose results in increased expression of VEGFA mRNA] (PMID 18569938)
- Simvastatin inhibits the reaction [Streptozocin results in increased expression of VEGFA mRNA] (PMID 20821229)
- Simvastatin inhibits the reaction [Streptozocin results in increased expression of VEGFA protein] (PMID 18569938, 20821229)
- Simvastatin inhibits the reaction [Glucose results in decreased expression of WNT4 mRNA] (PMID 18004065)
- Simvastatin inhibits the reaction [Glucose results in decreased expression of WNT5A mRNA] (PMID 18004065)

Effects on cell and tissue processes:
- Simvastatin affects 3-methyl-2-oxobutanoate dehydrogenase (lipoamide) complex, in Liver, Mitochondria, Liver (PMID 25193403)
- Simvastatin results in increased apoptotic DNA fragmentation, in Neuroglia, Cell Line, Tumor (PMID 15488325)
- PD 150606 inhibits the reaction [Simvastatin results in increased apoptotic process], in Muscle, Smooth, Vascular, Cell Line (PMID 14527821)
- [Simvastatin co-treated with AGT protein modified form] results in increased apoptotic process, in Myocytes, Cardiac, Cells, Cultured (PMID 11868908)
